EC 2.7.1.30: glycerol kinase (BRENDA) (part 1 of 5)
Reaction: ATP + glycerol = ADP + sn-glycerol 3-phosphate
Class: Transferases > Transferring phosphorus-containing groups > Phosphotransferases with an alcohol group as acceptor
Synonyms: ASTP , ATP-stimulated glucocorticoid-receptor translocation promoter , ATP: glycerol 3-phosphotransferase, ATP: glycerol-3-phosphotransferase, ATP:glycerol 3-phosphotransferase, ATP:glycerol 3-phosphotransferase , ATP:glycerol-3-phosphotransferase, GK, GK1, GK2, GK3, GK4, GLPK, glyceric kinase, glycerokinase, glycerol kinase, GLYK, GUT1, GYK, kinase, glycerol (phosphorylating), More, Tk-GK
BRENDA pathways: degradation of sugar alcohols
KEGG pathways: Glycerolipid metabolism; Methane metabolism; Microbial metabolism in diverse environments
MetaCyc pathways: formaldehyde assimilation III (dihydroxyacetone cycle); glycerol degradation I; glycerol degradation II

Protein in Escherichia coli: studied in [Thorner 1973a, Thorner 1975, Hayashi 1967, Crans 1985, Pettigrew 1986, Faber 1989, Kee 1988, Comer 1979, Thorner 1973b, Mao 1999, Feese 1998, Pettigrew 1996, Yeh 2004, Pettigrew 2009a]; glpK (P0A6F3) [Yu 2003, Ormo 1998, Anderson 2007, Yu 2007, Pettigrew 2009b, Yokobori 2016]; glycerol kinase from Escherichia coli is tested to develop a bisensor based on flow calorimetry for quantitative analysis of glycerol during bioconversion process. Thermomeric glycerol sensor employs flow calorimeter equipped with a column packed with immobilized glycerol kinase. The glycerol kinase from Escherichia coli is able to detect glycerol in samples, but the linearity range and sensitibity are rather low and the calibration line does not pass through the origin of calibration dependence, so that the Escherichia coli enzyme is not used. [Stefuca 2006]; MG1655 (ATCC 47076) [Applebee 2011]
Reaction and mechanism in Escherichia coli: ATP + glycerol = ADP + sn-glycerol 3-phosphate (ordered mechanism) [Thorner 1973a]; ATP + glycerol = ADP + sn-glycerol 3-phosphate (ordered mechanism with glycerol as the first substrate to bind) [Thorner 1973b]; ATP + glycerol = ADP + sn-glycerol 3-phosphate (fructose 1,6-diphosphate regulates equilibrium of dimer-tetramer, mechanism of inhibition) [Yu 2003]; ATP + glycerol = ADP + sn-glycerol 3-phosphate (mechanism) [Pettigrew 1996]
Natural substrates and products in Escherichia coli: ATP + glycerol -> ? (enzyme functions primarily in the utilization of glycerol as a carbon and energy source) [Thorner 1973a]; ATP + glycerol -> ? [Faber 1989]; ATP + glycerol -> ? (dissimilation of glycerol) [Kee 1988]; ATP + glycerol -> ADP + sn-glycerol 3-phosphate (key enzyme of glycerol metabolism in bacteria, phosphorylation of glycerol prevents diffusion through membrane) [Yeh 2004]; ATP + glycerol -> ADP + sn-glycerol 3-phosphate [Yokobori 2016]
Substrates and products in Escherichia coli: ATP + D-glyceraldehyde -> ADP + D-glyceraldehyde 3-phosphate [Thorner 1973a, Thorner 1975, Hayashi 1967]; ATP + dihydroxyacetone -> ADP + dihydroxyacetone phosphate [Thorner 1973a, Thorner 1975, Hayashi 1967, Comer 1979]; ATP + glycerol -> ADP + sn-glycerol 3-phosphate (enzyme can utilize only ATP as phosphoryl group donor) [Thorner 1973a]; ATP + L-glyceraldehyde -> ADP + L-glyceraldehyde 3-phosphate [Thorner 1973a, Thorner 1975, Hayashi 1967, Comer 1979]; phosphate rather than D-glyceraldehyde 3-phosphate is formed, the hydrated form of this triose is phosphorylated in position 1 to yield an unstable intermediate that decomposes to D-glyceraldehyde + phosphate [Thorner 1973a]; ATP + glycerol => ADP + sn-glycerol 3-phosphate (high specificity for ATP, no other ribonucleoside triphosphate utilized) [Thorner 1975]; ATP + glycerol -> ADP + sn-glycerol 3-phosphate (high specificity for ATP, no other ribonucleoside triphosphate utilized; product: i.e. L-alpha-glycerophosphate) [Hayashi 1967]; D-glyceraldehyde promotes conversion of ATP to ADP + phosphate [Hayashi 1967]; ATP + glycerol -> ADP + sn-glycerol 3-phosphate [Crans 1985, Pettigrew 1986, Faber 1989, Kee 1988, Comer 1979, Thorner 1973b, Yu 2003, Mao 1999, Feese 1998, Yeh 2004, Yu 2007, Pettigrew 2009a, Applebee 2011]; overview: enzyme catalyzes the phosphorylation of 28 nitrogen-, sulfur- and alkyl-substituted analogues of glycerol, phosphorylated products have stereochemistry analogous to that of sn-glycerol 3-phosphate [Crans 1985]; ATP + glyceric acid -> ? [Comer 1979]; ATP + mercaptopropanediol -> 1-mercaptopropanediol 1-phosphate + ADP [Comer 1979]; glycerol + ATP -> sn-glycerol 3-phosphate + ADP [Pettigrew 2009a]
Cofactors in Escherichia coli: ATP (Mg2+-ATP-dependent) [Applebee 2011]
Metals and ions in Escherichia coli: Mg2+ (required) [Thorner 1973a, Hayashi 1967, Faber 1989, Yokobori 2016]; KCl (0.04 M, stimulates 30% at neutral pH) [Thorner 1975]; Mg2+ (true substrate: MgATP-complex) [Thorner 1975]; Mn2+ (can substitute for Mg2+) [Thorner 1975, Hayashi 1967]; Mn2+ (rate is 3-fold lower than with Mg2+) [Thorner 1975]; no effect: Ca2+ [Thorner 1975]; Mn2+ (less active at equal molar concentration than Mg2+) [Hayashi 1967]; Mg2+ (Mg2+-ATP-dependent) [Applebee 2011]
Inhibitors (-) in Escherichia coli: ADP [Thorner 1973a, Thorner 1975]; fructose 1,6-diphosphate [Thorner 1973a, Thorner 1975, Hayashi 1967, Comer 1979]; glycerol 3-phosphate [Thorner 1973a]; iodoacetate [Thorner 1973a]; N-ethylmaleimide [Thorner 1973a, Crans 1985]; p-Hydroxymercuriphenylsulfonate [Thorner 1973a, Thorner 1975]; L-alpha-glycerophosphate (no inhibition up to 3 mM in presence of 0.1 M glycerol) [Hayashi 1967]; DTNB (inactivation reversed by dithiothreitol) [Pettigrew 1986]; N-ethylmaleimide (protection by: glycerol propane-1,2-diol, ATP, ADP, AMP, cAMP, no protection by: Mg2+, fructose 1,6-bisphosphate, propane-1,3-diol) [Pettigrew 1986]; fructose 1,6-diphosphate (normal enzyme is inhibited, genetically altered enzyme not, inhibition is reduced by high pH, high ionic strength or 0.2 M guanidine HCl) [Thorner 1973b]; fructose 1,6-diphosphate (mechanism) [Ormo 1998]; fructose 1,6-bisphosphate [Yeh 2004]; regulation of activity by allosteric inhibition through complex formation with enzyme IIAGlc [Yeh 2004]; phosphocarrier protein IIAGlc (the unphosphorylated form of the phosphocarrier protein IIAGlc is an allosteric inhibitor of Escherichia coli glycerol kinase) [Yu 2007]; glucose-specific phosphocarrier protein of the phosphoenolpyruvate:glucose phosphotransferase system (IIA(Glc)) (allosteric inhibitor) [Pettigrew 2009a]; D-fructose 1,6-bisphosphate [Pettigrew 2009b]; glucose-specific phosphocarrier protein of the phosphoenolpyruvate:glucose phosphotransferase system [Pettigrew 2009b]; ATP (substrate inhibition) [Applebee 2011]; cytosolic subunit of the glucose-specific phosphotransferase system (allosteric inhibition) [Applebee 2011]; D-fructose-1,6-bisphosphate (allosteric inhibition) [Applebee 2011]
IC50 in Escherichia coli: 0.001 mM for glucose-specific phosphocarrier protein of the phosphoenolpyruvate:glucose phosphotransferase system (IIA(Glc)) (E478C mutant protein) [Pettigrew 2009a]; 0.001 mM for glucose-specific phosphocarrier protein of the phosphoenolpyruvate:glucose phosphotransferase system (IIA(Glc)) (in the presence of ZnCl2) [Pettigrew 2009a]; 0.01 mM for glucose-specific phosphocarrier protein of the phosphoenolpyruvate:glucose phosphotransferase system (IIA(Glc)) (wild-type protein) [Pettigrew 2009a]
KM in Escherichia coli: assay at 25°C, increasing pH or decreasing temperature rises Km for glycerol [Thorner 1975]; 0.5 mM for dihydroxyacetone (pH 7.0, 25°C) [Thorner 1975]; 0.5 mM for dihydroxyacetone (25°C, plus D-glyceraldehyde) [Hayashi 1967]; 3 mM for L-glyceraldehyde (25°C) [Hayashi 1967]; 0.15 mM for glyceric acid [Comer 1979]; 4.9 mM for monothioglycerol [Comer 1979]; 42 mM for L-glyceraldehyde [Comer 1979]; 100 mM for dihydroxyacetone [Comer 1979]; 0.009 mM for ATP (E478C mutant protein, allosteric regulation) [Pettigrew 2009a]; 0.009 mM for ATP (ATP in form of MgATP2-) [Pettigrew 2009a]; 0.01 mM for ATP (E478C/T428V/R429N mutant protein, allosteric regulation) [Pettigrew 2009a]; 0.01 mM for ATP (ATP in form of MgATP2-) [Pettigrew 2009a]; 0.006 mM for ATP (mutant enzyme V61L, at pH 7.0 and 25°C) [Applebee 2011]; 0.0078 mM for ATP (wild type enzyme, at pH 7.0 and 25°C) [Applebee 2011]; 0.009 mM for ATP (mutant enzyme D72V, at pH 7.0 and 25°C) [Applebee 2011]; 0.19 mM for ATP (mutant enzyme Q37P, at pH 7.0 and 25°C) [Applebee 2011]; 0.25 mM for ATP (mutant enzyme M271I, at pH 7.0 and 25°C) [Applebee 2011]
Specific activity in Escherichia coli: 41.2 µmol/min/mg (pH 7.0, 25°C) [Thorner 1975]; 100 µmol/min/mg (25°C) [Hayashi 1967]
Function in Escherichia coli: evolution (Bacteria and Eukarya have cell membranes with sn-glycerol-3-phosphate (G3P), whereas archaeal membranes contain sn-glycerol-1-phosphate (G1P). Determining the time at which cells with either G3P-lipid membranes or G1P-lipid membranes appeared is important for understanding the early evolution of terrestrial life. Reconstructed molecular phylogenetic trees of G1PDH (G1P dehydrogenase, EgsA/AraM), which is responsible for G1P synthesis and G3PDHs (G3P dehydrogenase, GpsA and GlpA/GlpD), and glycerol kinase (GlpK), which is responsible for G3P synthesis. Together with the distribution of these protein-encoding genes among archaeal and bacterial groups, phylogenetic analyses suggest that GlpA/GlpD in the Commonote (the last universal common ancestor of all extant life with a cellular form, Commonote commonote) acquired EgsA (G1PDH) from the archaeal common ancestor (Commonote archaea) and acquired GpsA and GlpK from a bacterial common ancestor (Commonote bacteria). The Commonote probably possessed a G3P-lipid membrane synthesized enzymatically, after which the archaeal lineage acquires G1PDH followed by the replacement of a G3P-lipid membrane with a G1P-lipid membrane. Detailed overview) [Yokobori 2016]; metabolism (overview of the stereospecific biosynthetic pathways of glycerol 1-phosphate (G1P) and glycerol 3-phosphate (G3P)) [Yokobori 2016]; physiological function (glycerol kinase (GlpK) is responsible for sn-glycerol 3-phosphate (G3P) synthesis) [Yokobori 2016]
Localisation in Escherichia coli: cytosol (described in the most tissues) [Thorner 1973a]
Source tissue in Escherichia coli: enzyme activity in various tissues [Thorner 1973a]
Variants in Escherichia coli: A65T (crystal structure) [Feese 1998]; I474D (crystal structure) [Feese 1998]; G304S (no inhibition by allosteric ligands, mechanism) [Pettigrew 1996]; G230D (structural analysis reveal that the decreased allosteric regulation in the G230D mutant is a result of the altered fructose 1,6-bisphosphate binding loop conformations in the mutant that interfere with the wild-type fructose 1,6-bisphosphate binding site. The altered fructose 1,6-bisphosphate binding loop conformation in the G230D mutant of glycerol kinase are supported through a series of intramolecular loop interactions. The appearence of Asp230 in the fructose 1,6-bisphosphate binding loops also repositions the wildtype fructose 1,6-bisphosphate binding residues away from the fructose 1,6-bisphosphate binging site.) [Anderson 2007]; G230D (hyperactive mutant enzyme) [Anderson 2007]; I474A (the maximum extent of IIAGlc inhibition is reduced for the mutant enzyme) [Yu 2007]; I474C (the maximum extent of IIAGlc inhibition is reduced for the mutant enzyme) [Yu 2007]; R479A (the maximum extent of IIAGlc inhibition is reduced for the mutant enzyme) [Yu 2007]; R479C (the maximum extent of IIAGlc inhibition is reduced for the mutant enzyme) [Yu 2007]; E478C (mutation increases the affinity for glucose-specific phosphocarrier protein of the phosphoenolpyruvate:glucose phosphotransferase system (IIA(Glc))) [Pettigrew 2009a]; E478C/T428V/R429N (T428V and R429N replace two coupling locus amino acids with those from Haemophilus influenzae glycerol kinase) [Pettigrew 2009a]; G427D/T428V/R429N (replacement of all three of the coupling locus amino acids with those from Haemophilus influenzae glycerol kinase) [Pettigrew 2009a]; A65T (oligomeric interactions are disturbed by the amino acid substitution) [Pettigrew 2009b]; E121C (mutant protein is labeled with extrinsic fluorophores for FRET) [Pettigrew 2009b]; E92C (mutant protein is labeled with extrinsic fluorophores for FRET) [Pettigrew 2009b]; R369A (oligomeric interactions are disturbed by the amino acid substitution) [Pettigrew 2009b]; D72V (the catalytic properties of the mutant differ little from those of the wild type enzyme. The mutant shows 14.76% expression compared to the wild type enzyme) [Applebee 2011]; M271I (the mutant shows strongly increased Km for ATP and 30.75% expression compared to the wild type enzyme) [Applebee 2011]; Q37P (the mutant shows strongly increased Km for ATP and 65.73% expression compared to the wild type enzyme) [Applebee 2011]
Variants in Escherichia coli: V61L (the catalytic properties of the mutant differ little from those of the wild type enzyme. The mutant shows 12.71% expression compared to the wild type enzyme) [Applebee 2011]
Subunits in Escherichia coli: tetramer (4 * 55000-57000, equilibrium ultracentrifugation in presence of 6 M guanidine HCl, SDS-PAGE) [Thorner 1973a]; tetramer (4 * 55000, SDS-PAGE) [Thorner 1975]; tetramer [Comer 1979]; tetramer (crystal structure) [Feese 1998]; dimer (crystal structure analysis, probably active state of enzyme) [Yeh 2004]; tetramer (crystal structure analysis, probably inactive state of enzyme) [Yeh 2004]; dimer (light scattering analysis confirmed G230D is a dimer and is resistant to tetramer formation in the presence of fructose 1,6-bisphosphate, whereas the wild type enzyme dimers are converted into putatively inactive tetramers in the presence of fructose 1,6-bisphosphate.) [Anderson 2007]; homotetramer (dimer-tetramer equilibrium in solution, tetramer in the crystal) [Pettigrew 2009b]; dimer or tetramer (2 or 4 * 60000, in solution, the enzyme exists in a dimer-tetramer equilibrium) [Applebee 2011]
Molecular weight in Escherichia coli: 210000-217000 Da (equilibrium sedimentation) [Thorner 1973a]; 55000 Da (4 * 55000, SDS-PAGE) [Thorner 1975]; 280000-300000 Da (sedimentation equilibrium light scattering method) [Hayashi 1967]; 113000 Da (light scattering, dimer peak in the absence of fructose 1,6-bisphosphate, G230D mutant) [Anderson 2007]; 127000 Da (light scattering, dimer peak in the presence of fructose 1,6-bisphosphate, G230D mutant) [Anderson 2007]; 177000 Da (light scattering, dimer peak in the absence of fructose 1,6-bisphosphate, wild type enzyme) [Anderson 2007]; 227000 Da (light scattering, tetramer peak (about 2% of the principal peak) in the absence of fructose 1,6-bisphosphate, G230D mutant) [Anderson 2007]; 391000 Da (light scattering, tetramer peak (about 9% of the principal peak) in the absence of fructose 1,6-bisphosphate, wild type enzyme) [Anderson 2007]; 60000 Da (2 or 4 * 60000, in solution, the enzyme exists in a dimer-tetramer equilibrium) [Applebee 2011]; 158000 Da (dimeric native enzyme, gel filtration) [Applebee 2011]; 224000 Da (tetrameric native enzyme, gel filtration) [Applebee 2011]
pH optimum in Escherichia coli: 9.5 [Thorner 1975]; 9.8 [Hayashi 1967]
pH range in Escherichia coli: 7-9.5 (pH 7.0: about 50% of maximum activity, pH 9.5: maximum activity) [Thorner 1975]; 6.8-10.5 (pH 6.8: about 30% of maximum activity, pH 10.5: about 80% of maximum activity) [Hayashi 1967]
Temperature optimum in Escherichia coli: 25 °C (assay at) [Thorner 1975, Hayashi 1967]
pH stability in Escherichia coli: 5 (0°C, 24 h, complete loss of activity, 30°C, 30 min, 75% loss of activity) [Thorner 1973a]; 7 (0°C, 24 h, 50% loss of activity) [Thorner 1973a]; 6-7 (0°C, half-life: 24 h) [Hayashi 1967]
Thermal stability in Escherichia coli: 60 °C (in presence of 10 mM glycerol and 1 mM EDTA almost all glycerol kinases can be heated for prolonged periods) [Thorner 1973a]; 70 °C (t1/2: 5 min) [Thorner 1973a]; 20 °C (t1/2 8.6 days) [Comer 1979]; 60 °C (t1/2: 4.5 min) [Comer 1979]; 70 °C [Comer 1979]; normal and mutant enzyme stabilized against heat inactivation by glycerol, but not by fructose 1,6-bisphosphate [Thorner 1973b]
Stability in Escherichia coli: glycerol, 0.01 M, EDTA, 0.001 M and 0.001 M 2-mercaptoethanol prevent inactivation during purification [Hayashi 1967]; normal and mutant enzyme stabilized against heat inactivation by glycerol, but not by fructose 1,6-bisphosphate [Thorner 1973b]
Storage in Escherichia coli: as crystalline suspension in saturated ammonium sulfate, solutions containing 10 mM glycerol, 1 mM EDTA and a thiol e.g. 2-mercaptoethanol, yeast enzyme stable for several months, E. coli enzyme for several years [Thorner 1973a]; 0°C, suspension of crystals, 10 mM glycerol, 1 mM EDTA, 1 mM 2-mercaptoethanol, 0.1 M potassium phosphate, pH 7.0, saturated with ammonium sulfate, stable for several years [Thorner 1975]
Crystal structure in Escherichia coli: of wild type and mutant A65T, both in complex with glycerol and ADP, and of mutant I474D, in complex with IIAGlc [Feese 1998]; in complex with glycerol, in presence and absence of fructose 1,6-diphosphate, mechanism [Ormo 1998]; in complex with glycerol, ADP and the allosteric effector enzyme IIAGlc [Yeh 2004]; the crystal structure of glycerol kinase mutant G230D is determined to 2.0 A resolution using a microfluidics based crystallization platform [Anderson 2007]; using modified microfluidic scale-up diffraction device, crystals form after one week at ambient temperature unter crystallization conditions 0.3 M magnesium chloride, 0.1 M TrisHCl (pH 8.5), and 20% PEG 1500. Using vapor diffusion crystallization, crystals appear after one week at ambient temperature using the crystallization conditions 0.1 M magnesium chloride, 0.1 M TrisHCl (pH 8.5), and 10% PEG 1500. Glycerol kinase of the mutant G230D crystallied in space group P21 with two tetramers of 222 point symmetry in the asu. The average B factor for the overall structure of the G230D mutant is 21.2 A2. [Anderson 2007]
Cloning in Escherichia coli: expressed in Escherichia coli BL21(DE3)pLysS cells [Anderson 2007]; expressed in Escherichia coli Shot BL21 star (DE3) cells [Applebee 2011]; gene glpK, phylogenetic analysis [Yokobori 2016]
Purification in Escherichia coli: normal and genetically altered enzyme [Thorner 1973b]; metal-chelate affinity chromatography using a Ni-NTA column, anion exchange chromatography using a Mono Q 5/50 GL column and gel filtration chromatography using s Superdex 200 10/30 GL column,all purification steps are performed in standard buffer (20 mM TrisHCl (pH 7.5), 10 mM glycerol, 1 mM beta-mercaptoethanol) at 4°C excluding the affinity chromatography purification [Anderson 2007]; mutant enzyme G230D [Anderson 2007]; GSTrap FF column chromatography, gel filtration [Applebee 2011]
Names used in Escherichia coli: ATP: glycerol-3-phosphotransferase [Stefuca 2006]; GK [Stefuca 2006]; GK (glycerol kinase) [Anderson 2007]; ATP:glycerol 3-phosphotransferase [Pettigrew 2009a]; glycerol kinase [Pettigrew 2009a, Pettigrew 2009b]; GLPK [Applebee 2011, Yokobori 2016]

Protein in Candida mycoderma: studied in [Bergmeyer 1961, Thorner 1973a, Crans 1985, Knight 1989, Eisenthal 1974, Janson 1974, Comer 1979]
Reaction and mechanism in Candida mycoderma: ATP + glycerol = ADP + sn-glycerol 3-phosphate (ordered bi bi mechanism with glycerol adding before the magnesium nucleotide and L-glycerol 3-phosphate are released) [Janson 1974]
Substrates and products in Candida mycoderma: ATP + dihydroxyacetone -> ADP + dihydroxyacetone phosphate [Bergmeyer 1961, Thorner 1973a, Janson 1974, Comer 1979]; ATP + glycerol -> ADP + sn-glycerol 3-phosphate [Bergmeyer 1961, Crans 1985, Knight 1989, Eisenthal 1974, Comer 1979]; GTP + glycerol -> GDP + glycerol 3-phosphate [Bergmeyer 1961, Janson 1974]; ITP + glycerol -> IDP + glycerol 3-phosphate [Bergmeyer 1961, Thorner 1973a, Janson 1974]; UTP + glycerol -> UDP + glycerol 3-phosphate [Bergmeyer 1961, Janson 1974]; ATP + glycerol -> ADP + sn-glycerol 3-phosphate (enzyme can utilize only ATP as phosphoryl group donor) [Thorner 1973a]; ATP + L-glyceraldehyde -> ADP + L-glyceraldehyde 3-phosphate [Thorner 1973a, Janson 1974, Comer 1979]; CTP + glycerol -> CDP + glycerol 3-phosphate [Thorner 1973a, Janson 1974]; overview: enzyme catalyzes the phosphorylation of 28 nitrogen-, sulfur- and alkyl-substituted analogues of glycerol, phosphorylated products have stereochemistry analogous to that of sn-glycerol 3-phosphate [Crans 1985]; ATP + 2-mercaptoethanol -> ADP + ? [Knight 1989]; ATP + aminopropanediol -> ADP + ? (R- and S-) [Knight 1989]; ATP + mercaptopropanediol -> 1-mercaptopropanediol 1-phosphate + ADP [Knight 1989, Comer 1979]; ATP + 1-deoxy-sn-glycerol -> ADP + ? [Eisenthal 1974]; ATP + 2-deoxyglycerol -> ADP + ? [Eisenthal 1974]; ATP + 2-methylglycerol -> ADP + ? [Eisenthal 1974]; ATP + 1,3-propanediol -> ADP + ? (weak) [Janson 1974]; ATP + glycerol <=> ADP + sn-glycerol 3-phosphate [Janson 1974]; D-glyceraldehyde promotes conversion of ATP to ADP + phosphate [Janson 1974]; XTP + glycerol -> XDP + glycerol 3-phosphate [Janson 1974]; ATP + glyceric acid -> ? [Comer 1979]
Activators (+) in Candida mycoderma: 1-propanol (inhibits) [Eisenthal 1974]; 2-propanol (inhibits) [Eisenthal 1974]
Inhibitors (-) in Candida mycoderma: iodoacetamide [Bergmeyer 1961, Thorner 1973a]; p-chloromercuribenzoate [Bergmeyer 1961, Thorner 1973a]; Salyrganic acid [Bergmeyer 1961]; fructose 1,6-diphosphate (not) [Thorner 1973a]; glycerol 3-phosphate [Thorner 1973a]; 3-Deoxy-sn-glycerol [Eisenthal 1974]; Butane-1,3-diol (D- and L-configuration) [Eisenthal 1974]; erythritol [Eisenthal 1974]; ethanediol [Eisenthal 1974]; ethanol [Eisenthal 1974]; L(+)-Butane-2,3-diol [Eisenthal 1974]; L-Threitol [Eisenthal 1974]; propan-1-ol [Eisenthal 1974]; propan-2-ol [Eisenthal 1974]; CrATP (coordination complex of Cr3+ and ATP, dead-end inhibitor) [Janson 1974]
Ki in Candida mycoderma: 250 mM for propan-1-ol [Eisenthal 1974]; 1500 mM for propan-2-ol [Eisenthal 1974]
KM in Candida mycoderma: 0.06 mM for glycerol (25°C) [Bergmeyer 1961]; 0.09 mM for ATP (25°C) [Bergmeyer 1961]; 0.01 mM for glycerol (25°C, pH 8.2) [Knight 1989]; 0.046 mM for 2-mercaptoethanol (25°C, pH 8.2) [Knight 1989]; 5.7 mM for 2-methylglycerol [Eisenthal 1974]; 45 mM for 1-deoxy-sn-glycerol [Eisenthal 1974]; 88 mM for 2-deoxyglycerol [Eisenthal 1974]; 5 mM for dihydroxyacetone (pH 7.0, 25°C) [Janson 1974]; 0.15 mM for glyceric acid [Comer 1979]; 4.9 mM for monothioglycerol [Comer 1979]; 42 mM for L-glyceraldehyde [Comer 1979]; 100 mM for dihydroxyacetone [Comer 1979]
kcat in Candida mycoderma: 1670 s-1 for glycerol [Bergmeyer 1961]
Specific activity in Candida mycoderma: 101 µmol/min/mg (25°C) [Bergmeyer 1961]
Localisation in Candida mycoderma: cytosol (described in the most tissues) [Thorner 1973a]
Source tissue in Candida mycoderma: mycelium [Bergmeyer 1961]; enzyme activity in various tissues [Thorner 1973a]
Molecular weight in Candida mycoderma: 251000 Da (diffusion and sedimentation data) [Bergmeyer 1961]
Temperature optimum in Candida mycoderma: 25 °C (assay at) [Bergmeyer 1961]
pH stability in Candida mycoderma: 6.7 (highest stability) [Bergmeyer 1961]
Thermal stability in Candida mycoderma: 60 °C (in presence of 10 mM glycerol and 1 mM EDTA almost all glycerol kinases can be heated for prolonged periods) [Thorner 1973a]; 70 °C [Thorner 1973a, Comer 1979]; 20 °C (t1/2: 4.1 days) [Comer 1979]; 60 °C (t1/2: 0.72 min) [Comer 1979]
Stability in Candida mycoderma: dialysis, against 0.01 M phosphate buffer, at 2°C, pH 6.7, 50% loss of activity without glycerol, stable in presence of 0.01 M glycerol [Bergmeyer 1961]; ethanediol stabilizes [Eisenthal 1974]
Storage in Candida mycoderma: 4°C, crystallized suspension in 2.2 M ammonium sulfate, stable for several months [Bergmeyer 1961]

Protein in Homo sapiens: studied in [Thorner 1973a, Ohira 2005, Wibmer 2005, Walmsley 2008, Sriram 2010, Jeong 2014]; GK (P32189) [Sjarif 2004, Miao 2019]; GK5 (Q6ZS86) [Zhou 2019]
Natural substrates and products in Homo sapiens: ATP + glycerol -> ADP + sn-glycerol 3-phosphate (involved in fat and carbohydrate metabolism, glycerol 3-phosphate is important for the synthesis of glycerides, glycerol lipids and dihydroxyacetone phosphate) [Ohira 2005]; ATP + glycerol -> ADP + sn-glycerol 3-phosphate (enzyme deficiency causes hyperglycerolemia and glyceroluria) [Sjarif 2004]; ATP + glycerol -> ADP + sn-glycerol 3-phosphate (enzyme deficiency causes hyperglycerolemia and glyceroluria, provides glycerol 3-phosphate which is an important intermediate between glucose and lipid metabolism) [Wibmer 2005]; ATP + glycerol -> ADP + sn-glycerol 3-phosphate [Jeong 2014, Miao 2019, Zhou 2019]
Substrates and products in Homo sapiens: ATP + glycerol -> ADP + sn-glycerol 3-phosphate (enzyme can utilize only ATP as phosphoryl group donor) [Thorner 1973a]; ATP + glycerol -> ADP + sn-glycerol 3-phosphate [Ohira 2005, Sjarif 2004, Wibmer 2005, Sriram 2010]
Metals and ions in Homo sapiens: Mg2+ (required) [Miao 2019, Zhou 2019]
Inhibitors (-) in Homo sapiens: glycerol 3-phosphate [Thorner 1973a]
Function in Homo sapiens: metabolism (the enzyme plays an essential role in central and lipid metabolism) [Sriram 2010]; physiological function (glycerol kinase expression leads to increased fat storage in H4IIE rat hepatoma cells) [Sriram 2010]; metabolism (glycerol kinase interacts with nuclear receptor NR4A1 and regulates glucose metabolism in the liver, Gyk interacts with NR4A1 in the nucleus) [Miao 2019]; NR4A1-Gyk b interaction analysis using protein fragments [Miao 2019]; physiological function (glycerol kinase (Gyk), consisting of 4 isoforms, plays a critical role in metabolism by converting glycerol to glycerol 3-phosphate in an ATP-dependent reaction. The nuclear orphan receptor subfamily 4 group A member (NR4A)-1 (also known as Nur77, NGFI-B, NAK-1, or TR3is) an important regulator of hepatic glucose homeostasis and lipid metabolism in adipose tissue. Nuclear Gyk isoform b is a corepressor of NR4A1 in the liver. This recruitment is dependent on the C-terminal ligand-binding domain instead of the N-terminal activation function 1 domain, which interacts with other NR4A1 coregulators. NR4A1 transcriptional activity is inhibited by Gyk via protein-protein interaction but not enzymatic activity. Moreover, Gyk overexpression suppresses NR4A1 ability to regulate the expression of target genes involved in hepatic gluconeogenesis in vitro and in vivo as well as blood glucose regulation, which is observed in both unfed and diabetic transfected mice. Moonlighting function of nuclear Gyk isozyme b, which acts as a coregulator of NR4A1, participating in the regulation of hepatic glucose homeostasis in the unfed state and diabetes. The Gyk activity does not affect the interaction between Gyk and NR4A1, Gyk antagonizes the effects of NR4A1 on hepatic gluconeogenesis in vitro and in vivo) [Miao 2019]; malfunction (silencing GK5 in PC9R cells induces mitochondrial damage, caspase activation, cell cycle arrest, and apoptosis via SREBP1/SCD1 signaling pathway. The exosomal mRNA of GK5 in the plasma of patients with gefitinib-resistant adenocarcinoma is significantly higher compared with that of gefitinib-sensitive patients. GK5 knockdown induces PC9R cell apoptosis and cell cycle arrest in the presence of gefitinib, as well as PC9R cell mitochondrial dysfunction and caspase activation. GK5 knockdown suppresses tumor proliferation in vivo) [Zhou 2019]; physiological function (GK5 confers gefitinib resistance in lung cancer by inhibiting apoptosis and cell cycle arrest. Role of glycerol kinase 5 (GK5) in mediating gefitinib resistance in non-small cell lung cancer (NSCLC), overview. GK5 confers gefitinib resistance through upregulating SCD1 expression, molecular mechanism underlying GK5-mediated gefitinib resistance) [Zhou 2019]
Expression in Homo sapiens: up-regulated (the mRNA and protein levels of GK5 are significantly upregulated in gefitinib-resistant human lung adenocarcinoma PC9R and H1975 cells compared with gefitinib-sensitive PC9 cells) [Zhou 2019]
Localisation in Homo sapiens: cytosol (described in the most tissues) [Thorner 1973a]; mitochondrion (isoform GK+EX18) [Ohira 2005]; GK-EX18 has a diffuse expression pattern [Ohira 2005]; perinuclear space (isoform GK+EX18) [Ohira 2005]; nucleus [Miao 2019]
Source tissue in Homo sapiens: adipose tissue (white and brown) [Thorner 1973a]; enzyme activity in various tissues [Thorner 1973a]; spermatozoon [Thorner 1973a]; A-549 cell (lung cell line) [Ohira 2005]; adult stem cell (SS6-2 cell, stem cells from fat with myotube characteristics) [Ohira 2005]; Fanconi anemia lymphoid cell line (from patients with enzyme deficiency and normal individuals) [Ohira 2005]; G-401 cell (kidney cell line) [Ohira 2005]; G-402 cell (kidney cell line, expresses only isoform GK+EX18) [Ohira 2005]; Hep-G2 cell (adult hepatoblastoma cell line) [Ohira 2005]; testis (expresses only isoform GK+EX18) [Ohira 2005]; WRL-68 cell (fetal liver cell line) [Ohira 2005]; fibroblast (cultured) [Sjarif 2004]; skin [Jeong 2014]; hepatocyte [Miao 2019]; liver (Gyk isoform b) [Miao 2019]; lung [Zhou 2019]; lung adenocarcinoma cell [Zhou 2019]; NCI-H1975 cell [Zhou 2019]; non-small cell lung cancer cell [Zhou 2019]; PC-9 cell [Zhou 2019]

References:
[Bergmeyer 1961] Bergmeyer, H.U.; Holz, G.; Kauder, E.M.; Möllering, H.; Wieland, O. Kristallisierte Glycerokinase aus Candida mycoderma (1961), Biochem. Z., 333, 471-480.
[Thorner 1973a] Thorner, J.W.; Paulus, H. Glycerol and glycerate kinases (1973), The Enzymes,3rd ed. (Boyer,P. D. ,ed. ), 8, 487-508.
[Thorner 1975] Thorner, J.W. Glycerol kinase (1975), Methods Enzymol., 42C, 148-156.
[Hayashi 1967] Hayashi, S.; Lin, E.C.C. Purification and properties of glycerol kinase from Escherichia coli (1967), J. Biol. Chem., 242, 1030-1035.
[Crans 1985] Crans, D.C.; Whitesides, G.M. Glycerol kinase: substrate specificity (1985), J. Am. Chem. Soc., 107, 7008-7018.
[Pettigrew 1986] Pettigrew, D.W. Inactivation of Escherichia coli glycerol kinase by 5,5-dithiobis(2-nitrobenzoic acid) and N-ethylmaleimide: evidence for nucleotide regulatory binding sites (1986), Biochemistry, 25, 4711-4718.
[Faber 1989] Faber, H.R.; Pettigrew, D.W.; Remington, S.J. Crystallization and preliminary X-ray studies of Escherichia coli glycerol kinase (1989), J. Mol. Biol., 207, 637-639.
[Knight 1989] Knight, W.B.; Cleland, W.W. Thiol and amino analogues as alternate substrates for glycerokinase from Candida mycoderma (1989), Biochemistry, 28, 5728-5734.
[Kee 1988] Kee, Y.; Lee, Y.S.; Chung, C.H. Improved methods for purification and assay of glycerol kinase from Escherichia coli (1988), J. Chromatogr., 428, 345-351.
[Eisenthal 1974] Eisenthal, R.; Harrison, R.; Lloyd, W.J. Specificity of glycerol kinase (1974), Biochem. J., 141, 305-307.
[Janson 1974] Janson, C.A.; Cleland, W.W. The kinetic mechanism of glycerokinase (1974), J. Biol. Chem., 249, 2562-2566.
[Comer 1979] Comer, M.J.; Bruton, C.J.; Atkinson, T. Purification and properties of glycerokinase from Bacillus stearothermophilus (1979), J. Appl. Biochem., 1, 259-270.
[Thorner 1973b] Thorner, J.W.; Paulus, H. Catalytic and allosteric properties of glycerol kinase from Escherichia coli (1973), J. Biol. Chem., 248, 3922-3932.
[Yu 2003] Yu, P.; Pettigrew, D.W. Linkage between fructose 1,6-bisphosphate binding and the dimer-tetramer equilibrium of Escherichia coli glycerol kinase: critical behavior arising from change of ligand stoichiometry (2003), Biochemistry, 42, 4243-4252.
[Mao 1999] Mao, C.; Ozer, Z.; Zhou, M.; Uckun, F.M. X-Ray structure of glycerol kinase complexed with an ATP analog implies a novel mechanism for the ATP-dependent glycerol phosphorylation by glycerol kinase (1999), Biochem. Biophys. Res. Commun., 259, 640-644.
[Feese 1998] Feese, M.D.; Faber, H.R.; Bystrom, C.E.; Pettigrew, D.W.; Remington, S.J. Glycerol kinase from Escherichia coli and an Ala65-->Thr mutant: the crystal structures reveal conformational changes with implications for allosteric regulation (1998), Structure, 6, 1407-1418.
[Pettigrew 1996] Pettigrew, D.W.; Liu, W.Z.; Holmes, C.; Meadow, N.D.; Roseman, S. A single amino acid change in Escherichia coli glycerol kinase abolishes glucose control of glycerol utilization in vivo (1996), J. Bacteriol., 178, 2846-2852.
[Ormo 1998] Ormo, M.; Bystrom, C.E.; Remington, S.J. Crystal structure of a complex of Escherichia coli glycerol kinase and an allosteric effector fructose 1,6-bisphosphate (1998), Biochemistry, 37, 16565-16572.
[Ohira 2005] Ohira, R.H.; Dipple, K.M.; Zhang, Y.H.; McCabe, E.R. Human and murine glycerol kinase: influence of exon 18 alternative splicing on function (2005), Biochem. Biophys. Res. Commun., 331, 239-246.
[Yeh 2004] Yeh, J.I.; Charrier, V.; Paulo, J.; Hou, L.; Darbon, E.; Claiborne, A.; Hol, W.G.; Deutscher, J. Structures of enterococcal glycerol kinase in the absence and presence of glycerol: correlation of conformation to substrate binding and a mechanism of activation by phosphorylation (2004), Biochemistry, 43, 362-373.
[Sjarif 2004] Sjarif, D.R.; Hellerud, C.; van Amstel, J.K.; Kleijer, W.J.; Sperl, W.; Lacombe, D.; Sass, J.O.; Beemer, F.A.; Duran, M.; Poll-The, B.T. Glycerol kinase deficiency: residual activity explained by reduced transcription and enzyme conformation (2004), Eur. J. Hum. Genet., 12, 424-432.
[Wibmer 2005] Wibmer, T.; Otto, J.; Parhofer, K.G.; Otto, C. Novel mutation (Gly280Ala) in the ATP-binding domain of glycerol kinase causes severe hyperglycerolemia (2005), Exp. Clin. Endocrinol. Diabetes, 113, 396-403.
[Stefuca 2006] Stefuca, V.; Vostiar, I.; Sefcovicova, J.; Katrlik, J.; Mastihuba, V.; Greifova, M.; Gemeiner, P. Development of enzyme flow calorimeter system for monitoring of microbial glycerol conversion (2006), Appl. Microbiol. Biotechnol., 72, 1170-1175.
[Anderson 2007] Anderson, M.J.; DeLabarre, B.; Raghunathan, A.; Palsson, B.O.; Brunger, A.T.; Quake, S.R. Crystal structure of a hyperactive Escherichia coli glycerol kinase mutant Gly230 --> Asp obtained using microfluidic crystallization devices (2007), Biochemistry, 46, 5722-5731.
[Yu 2007] Yu, P.; Lasagna, M.; Pawlyk, A.C.; Reinhart, G.D.; Pettigrew, D.W. IIAGlc inhibition of glycerol kinase: a communications network tunes protein motions at the allosteric site (2007), Biochemistry, 46, 12355-12365.
[Pettigrew 2009a] Pettigrew, D.W. Amino acid substitutions in the sugar kinase/hsp70/actin superfamily conserved ATPase core of E. coli glycerol kinase modulate allosteric ligand affinity but do not alter allosteric coupling (2009), Arch. Biochem. Biophys., 481, 151-156.
[Pettigrew 2009b] Pettigrew, D.W. Oligomeric interactions provide alternatives to direct steric modes of control of sugar kinase/actin/hsp70 superfamily functions by heterotropic allosteric effectors: inhibition of E. coli glycerol kinase (2009), Arch. Biochem. Biophys., 492, 29-39.
[Walmsley 2008] Walmsley, T.A.; Potter, H.C.; George, P.M.; Florkowski, C.M. Pseudo-hypertriglyceridaemia: a measurement artefact due to glycerol kinase deficiency (2008), Postgrad. Med. J., 84, 552-554.
[Applebee 2011] Applebee, M.K.; Joyce, A.R.; Conrad, T.M.; Pettigrew, D.W.; Palsson, B.O. Functional and metabolic effects of adaptive glycerol kinase (GLPK) mutants in Escherichia coli (2011), J. Biol. Chem., 286, 23150-23159.
[Sriram 2010] Sriram, G.; Parr, L.S.; Rahib, L.; Liao, J.C.; Dipple, K.M. Moonlighting function of glycerol kinase causes systems-level changes in rat hepatoma cells (2010), Metab. Eng., 12, 332-340.
[Jeong 2014] Jeong, C.Y.; Han, Y.D.; Yoon, J.H.; Yoon, H.C. Bioelectrocatalytic sensor for triglycerides in human skin sebum based on enzymatic cascade reaction of lipase, glycerol kinase and glycerophosphate oxidase (2014), J. Biotechnol., 175, 7-14.
[Yokobori 2016] Yokobori, S.I.; Nakajima, Y.; Akanuma, S.; Yamagishi, A. Birth of archaeal cells molecular phylogenetic analyses of G1P dehydrogenase, G3P dehydrogenases, and glycerol kinase suggest derived features of archaeal membranes having G1P polar lipids (2016), Archaea, 2016, 1802675 .
[Miao 2019] Miao, L.; Yang, Y.; Liu, Y.; Lai, L.; Wang, L.; Zhan, Y.; Yin, R.; Yu, M.; Li, C.; Yang, X.; Ge, C. Glycerol kinase interacts with nuclear receptor NR4A1 and regulates glucose metabolism in the liver (2019), FASEB J., 33, 6736-6747 .
[Zhou 2019] Zhou, J.; Qu, G.; Zhang, G.; Wu, Z.; Liu, J.; Yang, D.; Li, J.; Chang, M.; Zeng, H.; Hu, J.; Fang, T.; Song, Y.; Bai, C. Glycerol kinase 5 confers gefitinib resistance through SREBP1/SCD1 signaling pathway (2019), J. Exp. Clin. Cancer Res., 38, 96 .